# IGF1R overexpression
KEGG variant 3480v1, Homo sapiens
Type: Gain of function
Gene: IGF1R  insulin-like growth factor 1 receptor isoform 1 precursor

## Variations
* overexpression

## Networks
* ERK signaling (cancer) (nt06210)
* PI3K signaling (cancer) (nt06214)
* Hepatocellular carcinoma (nt06263)
* MAPK signaling (nt06526)
* PI3K signaling (nt06530)

## Diseases
* Hepatocellular carcinoma (H00048)

## References
* Whittaker S et al. The role of signaling pathways in the development and treatment of hepatocellular carcinoma. Oncogene 29:4989-5005 (2010) doi:10.1038/onc.2010.236
* Alexia C et al. An evaluation of the role of insulin-like growth factors (IGF) and of type-I IGF receptor signalling in hepatocarcinogenesis and in the resistance of hepatocarcinoma cells against drug-induced apoptosis. Biochem Pharmacol 68:1003-15 (2004) doi:10.1016/j.bcp.2004.05.029
* Minguez B et al. Pathogenesis of hepatocellular carcinoma and molecular therapies. Curr Opin Gastroenterol 25:186-94 (2009) doi:10.1097/MOG.0b013e32832962a1
